Caption: a Principle of two strategies that natural enzymes employ to overcome the thermodynamic barriers (black dashed line) for the formation of hydroxyl group from hydrocarbon by oxidation (left) and from carboxyl group by reduction (right). In the oxidative pathway, the oxidation of alkyl group is often coupled with an exergonic reaction (shown is the oxidation of α-ketoglutarate (α-KG) to succinate used in this study) (green arrow). In the reductive pathway using NAD(P)H as reducing power, ATP is normally needed as an additional energy supply (blue arrow). b The proposed pathway comprises four cascade reactions, which are successively catalyzed by amino-acid hydroxylase, l-amino acid deaminase, α-keto acid decarboxylase, and aldehyde reductase, respectively. Functional groups colored in red represent the groups modified in each step. Hydroxylation at β-position is shown only for illustration purposes. c Illustration of synthesis of diverse branched-chain diols. One hydroxyl group is formed from the amino carboxyl group via Ehrlich pathway (red dotted circles), while the other one is attached to the β-, γ-, or δ-C atom of alpha-amino acid as determined by the property of hydroxylase used.
Paper: Biosynthesizing structurally diverse diols via a general route combining oxidative and reductive formations of OH-groups. Yongfei Liu, et al. Nat Commun. 2022;13:1595. PMC8948231, F1
Pathway figure: Principle and platform pathway proposed in this study for producing diols from amino acids
